# 5-hydroxytryptamine receptor 4 (variant 4D)

Organism: Homo sapiens
Source: CORUM
Cell line: CHO cells: HEK293 cells
Purification: bioluminescence resonance energy transfer; coimmunoprecipitation
Reference: PMID 15896782

Constitutive h5-HT4(d)R dimer was observed in living cells and membrane preparation of CHO and HEK293 cells. 5-HT4R ligands did not influence the constitutive energy transfer of the h5-HT4(d)R splice variant in intact cells and isolated plasma membranes (PMID: 15896782). HTR4 is alternatively spliced, the splice variant in this complex is 5-HT4(D).

Subunits (1):
- HTR4 (5-hydroxytryptamine receptor 4): 5-hydroxytryptamine receptor 4; 2 copies

Synonyms: HTR4d homodimer; 5-HT4(d)R homodimer
Functions: G protein-coupled receptor signaling pathway; serotonin receptor signaling pathway
